MNXR193785: reaction in the MetaNetX namespace

Reaction: uncyclized xanthommatin + Acceptor = a reduced two electron carrier + xanthommatin + NH4(+)
Not balanced or not checked.
Compounds:
- uncyclized xanthommatin (MNXM1132833; metacycM:CPD-24273), C20H18N4O8, charge 0, SMILES NC1=C(C(=O)C[C@H]([NH3+])C(=O)[O-])C2=NC3=C(C(=O)C[C@H]([NH3+])C(=O)[O-])C=CC=C3OC2=CC1=O
- Acceptor (MNXM8975; keggC:C00028)
- a reduced two electron carrier (MNXM36; metacycM:Donor-H2), H4*, charge 0, SMILES [H][*]([H])([H])[H]
- xanthommatin (MNXM4132; metacycM:XANTHOMMATIN), C20H11N3O8, charge -2, SMILES [NH3+][C@@H](CC(=O)C1=CC=CC2=C1N=C1C(=CC(=O)C3=NC(C(=O)[O-])=CC([O-])=C31)O2)C(=O)[O-]
- NH4(+) (MNXM729302; chebi:28938), H4N, charge 1, SMILES [H][N+]([H])([H])[H]

The same reaction in each source database:
- MetaCyc RXN-22275: uncyclized xanthommatin + an oxidized electron carrier => xanthommatin + ammonia + 2 H+ + a reduced two electron carrier
